2,3-Dihydrothienamycin (cpd31377) in ModelSEED biochemistry

formula C11H18N2O4S, charge 0, mass 274.0987; SMILES CC(O)C1C(=O)N2C1CC(SCC[NH3+])C2C(=O)[O-]; InChIKey DMEPNWQBJCSHJH-UHFFFAOYSA-N

KEGG C20820

Formed in:
- C20819 => 2,3-Dihydrothienamycin (rxn40470)
Consumed in:
- O2 + 2-Oxoglutarate + 2,3-Dihydrothienamycin => H2O + CO2 + Succinate + Thienamycin (rxn40471)